IL-7 and IL-7R in Cancer Pathophysiology and Immunotherapy
The Role of IL-7 and IL-7R in Cancer Pathophysiology and Immunotherapy. Chunli Wang, et al. Int J Mol Sci. 2022 Sep;23(18):10412. PMC9499417, F3

Application of IL-7 and IL-7R in cancer immunotherapy. (A) Recombinant IL-7 administration. (B) Combination use of IL-7. (C) CAR-T and TCR T cell expressed IL-7. (D) CAR-T expressing engineered IL-7R or C7R. (E) CTL expressed engineered IL-7R. (F) Anti-IL-7R monoclonal antibodies. (G) IL-7R pathway signaling inhibitors.
